A KEGG ortholog group

Pathways:
  Two-component system (map02020)
  Quorum sensing (map02024)
  Biofilm formation - Vibrio cholerae (map05111)

Functional classification:
  KEGG Orthology (KO) > Brite Hierarchies > Protein families: metabolism > Protein kinases
  KEGG Orthology (KO) > Brite Hierarchies > Protein families: signaling and cellular processes > Two-component system
  Enzymes > 2. Transferases > 2.7  Transferring phosphorus-containing groups > 2.7.13  Protein-histidine kinases > 2.7.13.3  histidine kinase
  Protein kinases > Histidine kinases > Lux family [OT]
  Two-component system > Lux family > LuxQN/CqsS-LuxU-LuxO (quorum sensing)

The ortholog described above: two-component system, CAI-1 autoinducer sensor kinase/phosphatase CqsS
KEGG ortholog K10916
Symbol: cqsS
EC: 2.7.13.3, 3.1.3.-

Cross-references:
  GO: 0000155 0000156

References:
  Miller MB et al. Parallel quorum sensing systems converge to regulate virulence in Vibrio cholerae. Cell 110:303-14 (2002) doi:10.1016/S0092-8674(02)00829-2
  Milton DL. Quorum sensing in vibrios: complexity for diversification. Int J Med Microbiol 296:61-71 (2006) doi:10.1016/j.ijmm.2006.01.044
  Waters CM and Bassler BL. Quorum sensing: cell-to-cell communication in bacteria. Annu Rev Cell Dev Biol 21:319-46 (2005) PMID:16212498 [V.harveyi]
  Henke JM and Bassler BL. Three parallel quorum-sensing systems regulate gene expression in Vibrio harveyi. J Bacteriol 186:6902-14 (2004) PMID:15466044 [V.harveyi, V. cholerae]
